MNXR122335: 5-hydroxyfuranocoumarin 5-O-methyltransferase

Reaction: S-adenosyl-L-homocysteine + H(+) + a 5- methoxyfurocoumarin = S-adenosyl-L-methionine + a 5-hydroxyfurocoumarin
Mass and charge balanced.
Compounds:
- S-adenosyl-L-homocysteine (MNXM1102167; chebi:57856), C14H20N6O5S, charge 0, SMILES NC1=NC=NC2=C1N=CN2[C@@H]1O[C@H](CSCC[C@H]([NH3+])C(=O)[O-])[C@@H](O)[C@H]1O
- H(+) (MNXM1; mnx:PROTON), H, charge 1, SMILES [H+]
- a 5- methoxyfurocoumarin (MNXM739494; metacycM:5-Methoxyfurocoumarins), C12H3O4*5, charge 0, SMILES [*]C1=C([*])C2=C(OC)C3=C(OC(=O)C([*])=C3[*])C([*])=C2O1
- S-adenosyl-L-methionine (MNXM1363767; chebi:59789), C15H23N6O5S, charge 1, SMILES C[S+](CC[C@H]([NH3+])C(=O)[O-])C[C@H]1O[C@@H](N2C=NC3=C2N=CN=C3N)[C@H](O)[C@@H]1O
- a 5-hydroxyfurocoumarin (MNXM739490; metacycM:5-Hydroxyfurocoumarins), C11HO4*5, charge 0, SMILES [*]C1=C([*])C2=C(O)C3=C(OC(=O)C([*])=C3[*])C([*])=C2O1
EC numbers: 2.1.1.69 (5-hydroxyfuranocoumarin 5-O-methyltransferase)

The same reaction in each source database:
- MetaCyc RXN-8448: S-adenosyl-L-methionine + a 5-hydroxyfurocoumarin => S-adenosyl-L-homocysteine + a 5- methoxyfurocoumarin + H+
